Organism: Homo sapiens

Regulation collected from pathway and interaction resources:
Binding partners, no direction known: HSPB3 [HPRD, SPIKE; PMID 16169070, 17145710]

Intercellular roles and location: intracellular

Target: LSM14B
Identifier: Q9BX40
Protein name: Protein LSM14 homolog B